An enzyme

Reaction
* malonyl-CoA + pelargonidin 3-O-(6-caffeoyl-beta-D-glucoside) 5-O-beta-D-glucoside = CoA + 4'''-demalonylsalvianin

Reactions in KEGG
* Cyanidin 3-O-(6-O-p-coumaroyl)glucoside-5-O-glucoside + Malonyl-CoA <=> Malonylshisonin + CoA (R07910)
* Pelargonidin 3-O-(6-caffeoyl-beta-D-glucoside) 5-O-beta-D-glucoside + Malonyl-CoA <=> 4'''-Demalonylsalvianin + CoA (R06799)

Substrates
* malonyl-CoA; pelargonidin 3-O-(6-caffeoyl-beta-D-glucoside) 5-O-beta-D-glucoside

Products
* CoA; 4'''-demalonylsalvianin

Pathways
* Anthocyanin biosynthesis (map00942)
* Biosynthesis of secondary metabolites (map01110)

Name of this enzyme: anthocyanin 5-O-glucoside 6'''-O-malonyltransferase
EC 2.3.1.172
Class: Transferases > Acyltransferases > Transferring groups other than aminoacyl groups
Systematic name: malonyl-CoA:pelargonidin-3-O-(6-caffeoyl-beta-D-glucoside)-5-O-beta-D-glucoside 6'''-O-malonyltransferase

Comment
* Specific for the penultimate step in salvianin biosynthesis. The enzyme also catalyses the malonylation of shisonin to malonylshisonin [cyanidin 3-O-(6''-O-p-coumaryl-beta-D-glucoside)-5-(6'''-O-malonyl-beta-D-glucoside)]. The compounds 4'''-demalonylsalvianin, salvianin, pelargonidin 3,5-diglucoside and delphinidin 3,5-diglucoside cannot act as substrates.

Orthologs
* anthocyanin 5-O-glucoside-6'''-O-malonyltransferase (5MaT1, K12934)

History
* EC 2.3.1.172 created 2004

References
* Suzuki H et al. Malonyl-CoA:anthocyanin 5-O-glucoside-6"'-O-malonyltransferase from scarlet sage (Salvia splendens) flowers. Enzyme purification, gene cloning, expression, and characterization. J Biol Chem 276:49013-9 (2001) PMID:11598135
